connective tissue-activating peptide
Mus musculus, Comparative Toxicogenomics Database, MeSH C009862

Interactions in context:
- connective tissue-activating peptide inhibits the reaction [Enkephalin, Ala(2)-MePhe(4)-Gly(5)- results in increased phosphorylation of MAPK1 protein] (PMID 16954126)
- connective tissue-activating peptide inhibits the reaction [Enkephalin, Ala(2)-MePhe(4)-Gly(5)- results in increased phosphorylation of MAPK3 protein] (PMID 16954126)
